Pathway: lipid IV(A) biosynthesis
Organism: Burkholderia lata (strain ATCC 17760 / DSM 23089 / LMG 22485 / NCIMB 9086 / R18194 / 383)

Class: Glycolipid biosynthesis

Sub-pathway: lipid IV(A) from (3R)-3-hydroxytetradecanoyl-[acyl-carrier-protein] and UDP-N-acetyl-alpha-D-glucosamine
Step 1 of 6: Acyl-[acyl-carrier-protein]--UDP-N-acetylglucosamine O-acyltransferase, gene lpxA (Bcep18194_A5317), UniProt Q39F55, EC 2.3.1.129
  a (3R)-hydroxyacyl-[ACP] + UDP-N-acetyl-alpha-D-glucosamine = a UDP-3-O-[(3R)-3-hydroxyacyl]-N-acetyl-alpha-D-glucosamine + holo-[ACP] [RHEA:67812]
  Location: Cytoplasm
  Function: Involved in the biosynthesis of lipid A, a phosphorylated glycolipid that anchors the lipopolysaccharide to the outer membrane of the cell.
  Evidence for the pathway: by sequence model
Step 2 of 6: UDP-3-O-acyl-N-acetylglucosamine deacetylase, gene lpxC (Bcep18194_A3652), UniProt Q39JW3, EC 3.5.1.108
  a UDP-3-O-[(3R)-3-hydroxyacyl]-N-acetyl-alpha-D-glucosamine + H2O = a UDP-3-O-[(3R)-3-hydroxyacyl]-alpha-D-glucosamine + acetate [RHEA:67816]
  Cofactors: Zn(2+)
  Function: Catalyzes the hydrolysis of UDP-3-O-myristoyl-N-acetylglucosamine to form UDP-3-O-myristoylglucosamine and acetate, the committed step in lipid A biosynthesis.
  Evidence for the pathway: by sequence model
Step 6 of 6: Tetraacyldisaccharide 4'-kinase, gene lpxK (Bcep18194_A5876), UniProt Q39DJ6, EC 2.7.1.130
  a lipid A disaccharide + ATP = a lipid IVA + ADP + H(+) [RHEA:67840]
  Function: Transfers the gamma-phosphate of ATP to the 4'-position of a tetraacyldisaccharide 1-phosphate intermediate (termed DS-1-P) to form tetraacyldisaccharide 1,4'-bis-phosphate (lipid IVA).
  Evidence for the pathway: by sequence model
